NEO1 (neogenin 1)
Signalling relations curated in SPIKE. Organism: Homo sapiens.

Downstream: NEO1 activates (+) DAPK1 by physical interaction [Fujita 2008, PMID 18583991]